Candidate Homo sapiens genes, from OCR of the figure and alias matching: CD63, CD81, CD9

Caption: Biogenesis of extracellular vesicles (EVs) carrying micro RNAs (miRNAs) in viral infection. (A) After infection of the cells, different viral components (proteins and genetic material) are available in the cytoplasm and (B) can be encapsulated by endosomes generating endocytic vesicles. (C) During the biogenesis of small EVs (exosomes), formation of intraluminal vesicles (ILVs) occurs by the inward budding of endosomal multivesicular bodies (MVBs), which can be delivered to and degraded by the lysosomal pathway or follow an exocytic pathway that leads to the plasma membrane, where they fuse and release the EVs from the cell. (D) EVs can carry functional biomolecules, which may be of viral origin or be from the infected cell itself, such as proteins, DNA, messenger RNAs (mRNAs), and miRNAs, which have important immunomodulatory effects. In addition, EVs carry a profile of membrane components similar to those of the source cell in addition to tetraspanins (CD63, CD81, and CD9). (E) Infection can stimulate the synthesis of different families and types of miRNAs capable of acting on the target cell and contribute to the establishment of the infection, increasing its infectivity and/or diminishing immune activation. (F) The release of medium EVs (microvesicles) occurs via a pathway independent of the formation of MVBs and exocytosis, shedding directly from the cytoplasmic membrane.
Paper: Delivery of microRNAs by Extracellular Vesicles in Viral Infections: Could the News be Packaged?. Fabio Seiti Yamada Yoshikawa, et al. Cells. 2019 Jun;8(6):611. PMC6627707, F1
Pathway figure: Biogenesis of extracellular vesicles (EVs) carrying micro RNAs (miRNAs) in viral infection
